core oligosaccharide-lipid A (E. coli K-12 core type) (no GlcNAc) (cpd35738) in ModelSEED biochemistry

formula C162H282N2O89P4, charge -10, mass 3805.865; SMILES CCCCCCCCCCCCCC(=O)O[C@H](CCCCCCCCCCC)CC(=O)O[C@@H]1[C@@H](NC(=O)C[C@@H](CCCCCCCCCCC)OC(=O)CCCCCCCCCCC)[C@H](OC[C@H]2O[C@H](OP(=O)([O-])[O-])[C@H](NC(=O)C[C@H](O)CCCCCCCCCCC)[C@@H](OC(=O)C[C@H](O)CCCCCCCCCCC)[C@@H]2O)O[C@H](CO[C@]2(C(=O)[O-])C[C@@H](O[C@]3(C(=O)[O-])C[C@@H](O)[C@@H](O)[C@@H]([C@H](O)CO)O3)[C@@H](O[C@H]3O[C@H]([C@@H](O)CO)[C@@H](OP(=O)([O-])[O-])[C@H](O[C@@H]4O[C@H]([C@H](O)CO[C@H]5O[C@H]([C@@H](O)CO)[C@@H](O)[C@H](O)[C@@H]5O)[C@@H](OP(=O)([O-])[O-])[C@H](O[C@H]5O[C@H](CO[C@H]6O[C@H](CO)[C@H](O)[C@H](O)[C@H]6O)[C@@H](O)[C@H](O[C@H]6O[C@H](CO)[C@@H](O)[C@H](O)[C@H]6O[C@H]6O[C@H](CO[C@H]7O[C@H]([C@@H](O)CO)[C@@H](O)[C@H](O)[C@@H]7O)[C@@H](O)[C@H](O)[C@H]6O)[C@H]5O)[C@@H]4O)[C@@H]3O)[C@@H]([C@H](O)CO)O2)[C@H]1OP(=O)([O-])[O-]; InChIKey CEMLXOTXCUORFY-UUAFBPCQSA-D

Synonyms: core oligosaccharide-lipid A (E. coli K-12 core type); lipid A-core oligosaccharide (E. coli K-12 core type)

MetaCyc CPD-21359

Formed in:
- ADP-L-glycero-D-manno-heptose + galactosyl-(glucosyl)3-(heptosyl)3-Kdo2-lipid A-bisphosphate <=> ADP + H+ + core oligosaccharide-lipid A (E. coli K-12 core type) (no GlcNAc) (rxn42298, EC 2.4.1.M47)
- H2O [inside] + ATP [inside] + core oligosaccharide-lipid A (E. coli K-12 core type) (no GlcNAc) [inside] => ADP [inside] + Phosphate [inside] + H+ [inside] + core oligosaccharide-lipid A (E. coli K-12 core type) (no GlcNAc) [outside] (rxn59284)
- H2O [inside] + ATP [inside] + core oligosaccharide-lipid A (E. coli K-12 core type) (no GlcNAc) [outside] => ADP [inside] + Phosphate [inside] + H+ [inside] + core oligosaccharide-lipid A (E. coli K-12 core type) (no GlcNAc) [outside] (rxn60797)
Consumed in:
- 4,6-pyruvyl-alpha-D-galactosyl-(1->4)-beta-D-glucoronosyl-(1->3)-2-O-acetyl-alpha-D-galactosyl-(1->3)-alpha-L-fucosyl-(1->4)-2,3-di-O-acetyl-alpha-L-fucosyl-(1->3)-beta-D-glucosyl-diphosphoundecaprenol + core oligosaccharide-lipid A (E. coli K-12 core type) (no GlcNAc) <=> Bactoprenyl diphosphate + MLPS (rxn43786)
- UDP-N-acetylglucosamine + core oligosaccharide-lipid A (E. coli K-12 core type) (no GlcNAc) <=> UDP + H+ + lipid A-core (rxn46135, EC 2.4.1.56)
- core oligosaccharide-lipid A (E. coli K-12 core type) (no GlcNAc) + 4,6-pyr-alpha-D-Gal-(1->4)-beta-D-GlcA-(1->3)-2-O-Ac-alpha-D-Gal-(1->3)-alpha-L-Fuc-(1->4)-3-O-Ac-alpha-L-Fuc-(1->3)-alpha-D-Glc-PP-Und => H+ + Bactoprenyl diphosphate + MLPS (rxn57061)
- core oligosaccharide-lipid A (E. coli K-12 core type) (no GlcNAc) + a 1-palmitoyl-2-acyl-sn-glycerol 3-phosphate <=> 2-Acyl-sn-glycerol-3-phosphates + a hepta-acylated core oligosaccharide lipid A (E. coli K-12 type) (rxn57250)
- core oligosaccharide-lipid A (E. coli K-12 core type) (no GlcNAc) + a 1-palmitoyl-2-acyl-phosphatidylserine <=> a 2-acyl-sn-glycero-3-phospho-L-serine + a hepta-acylated core oligosaccharide lipid A (E. coli K-12 type) (rxn57577)
- Bactoprenyl diphosphate + core oligosaccharide-lipid A (E. coli K-12 core type) (no GlcNAc) <=> di-trans,poly-cis-Undecaprenyl phosphate + lipid A-core 1-diphosphate (rxn59238)
- core oligosaccharide-lipid A (E. coli K-12 core type) (no GlcNAc) + 1-hexadecanoyl-2-acyl-sn-glycero-3-phosphoethanolamine <=> 2-ACYL-GPE + a hepta-acylated core oligosaccharide lipid A (E. coli K-12 type) (rxn59393)
- H+ + L-1-PHOSPHATIDYL-ETHANOLAMINE + core oligosaccharide-lipid A (E. coli K-12 core type) (no GlcNAc) <=> 1,2-Diacyl-sn-glycerol + galactosyl-(glucosyl)3-(heptosyl)4-Kdo2-lipid A-bisphosphate-phosphoethanolamine (rxn59729)
- core oligosaccharide-lipid A (E. coli K-12 core type) (no GlcNAc) + enterobacterial common antigen <=> H+ + Bactoprenyl diphosphate + (enterobacterial common antigen)x4 core oligosaccharide lipid A (rxn59892)
- core oligosaccharide-lipid A (E. coli K-12 core type) (no GlcNAc) + a 1-palmitoyl-2-acyl-phosphatidylglycerol <=> 2-acyl-sn-glycero-3-phospho-(1'-sn-glycerol) + a hepta-acylated core oligosaccharide lipid A (E. coli K-12 type) (rxn60199)
- L-1-PHOSPHATIDYL-ETHANOLAMINE + core oligosaccharide-lipid A (E. coli K-12 core type) (no GlcNAc) <=> 1,2-Diacyl-sn-glycerol + lipid A-core oligosaccharide phosphoethanolamine (KdoII) (rxn60343)
- H+ + L-1-PHOSPHATIDYL-ETHANOLAMINE + core oligosaccharide-lipid A (E. coli K-12 core type) (no GlcNAc) <=> 1,2-Diacyl-sn-glycerol + lipid A-core-pyrophosphoethanolamine (rxn60641)